Target: SEMA5B
Organism: Homo sapiens
Identifier: Q9P283
Protein name: Semaphorin-5B

Regulation collected from pathway and interaction resources:
- FOXP1 (Forkhead box protein P1) represses transcription of SEMA5B [SIGNOR; PMID 24023716]
- RBPJ (Recombining binding protein suppressor of hairless) represses transcription of SEMA5B [TFactS; PMID 15979417]

Intercellular roles and location: adhesion, cell adhesion, cell surface, cell surface ligand, intracellular, ligand, plasma membrane, plasma membrane transmembrane, receptor, transmembrane